akap95 role in mitosis and chromosome dynamics

Organism: Homo sapiens
Source: BioCarta (as imported by the Pathway Interaction Database) akap95pathway

Outcomes:
- mitotic chromosome condensation: activated by: M phase of mitotic cell cycle
- mitotic chromosome condensation: activated by: PKA catalytic beta/PKA catalytic gamma/PKA regulatory type II alpha/PKA regulatory type II beta/PKA non-catalytic gamma/Eg7/Histone H3 (+)/Akap95
- mitotic chromosome decondensation: activated by: M phase of mitotic cell cycle
- mitotic chromosome decondensation: activated by: PKA catalytic beta/PKA catalytic gamma/PKA regulatory type II alpha/PKA regulatory type II beta/PKA non-catalytic gamma/Eg7/Histone H3/Akap95

Steps (the source gives no order; links and order are inferred where one step's product is used by another), forming a cycle whose starting point here is arbitrary:

Reaction 1
Equation: PKA catalytic beta/PKA catalytic gamma/PKA regulatory type II alpha/PKA regulatory type II beta/PKA non-catalytic gamma/Eg7/Histone H3 (+)/Akap95 → PKA catalytic beta/PKA catalytic gamma/PKA regulatory type II alpha/PKA regulatory type II beta/PKA non-catalytic gamma/Eg7/Histone H3/Akap95
Enzyme or catalyst: PP1 (NPY4R) | PP2A (PPP2R5D)
Activated by: the process M phase of mitotic cell cycle
Where:
  PKA catalytic beta/PKA catalytic gamma/PKA regulatory type II alpha/PKA regulatory type II beta/PKA non-catalytic gamma/Eg7/Histone H3 (+)/Akap95 = complex of PKA regulatory type II alpha (PRKAR2A) {active}, PKA catalytic beta (PRKACB) {active}, PKA catalytic gamma (PRKACG) {active}, PKA regulatory type II beta (PRKAR2B) {active}, Histone H3 {active}, PKA non-catalytic gamma (PRKAG1) {active}, Akap95 (AKAP8), Eg7 (NCAPD2) {active}
  Histone H3 {active} = any of H3 histone 3A (H3-3A), H3 Histone 3B (H3-3B)
  PKA catalytic beta/PKA catalytic gamma/PKA regulatory type II alpha/PKA regulatory type II beta/PKA non-catalytic gamma/Eg7/Histone H3/Akap95 = complex of PKA regulatory type II alpha (PRKAR2A), PKA regulatory type II beta (PRKAR2B), PKA catalytic gamma (PRKACG), Akap95 (AKAP8), Histone H3, Eg7 (NCAPD2) {active}, PKA non-catalytic gamma (PRKAG1), PKA catalytic beta (PRKACB)
  Histone H3 = any of H3 histone 3A (H3-3A), H3 Histone 3B (H3-3B)
Next: step 2, mitotic chromosome decondensation

Reaction 2: Complex assembly
Equation: PKA catalytic beta/PKA catalytic gamma/PKA regulatory type II alpha/PKA regulatory type II beta/PKA non-catalytic gamma/Eg7/Histone H3/Akap95 → Histone H3 [nucleus] + Condensin + Akap95 (AKAP8) [nucleus] + PKAc/RII-alpha/TII-beta
Activated by: the process M phase of mitotic cell cycle
Where:
  Condensin = complex of Eg7 (NCAPD2)
  PKAc/RII-alpha/TII-beta = complex of PKA regulatory type II alpha (PRKAR2A), PKA regulatory type II beta (PRKAR2B), PKA catalytic gamma (PRKACG), PKA non-catalytic gamma (PRKAG1), PKA catalytic beta (PRKACB)
Next: step 3, step 4, step 5

Reaction 3
Equation: Condensin → Condensin {active}
Enzyme or catalyst: CDC2/cyclin B {active}
Activated by: the process M phase of mitotic cell cycle
Where:
  Condensin {active} = complex of Eg7 (NCAPD2)
  CDC2/cyclin B {active} = complex of CDK1, Cyclin B (CCNB1)
Next: step 5

Reaction 4
Equation: PKAc/RII-alpha/TII-beta → PKAc/RII-alpha/TII-beta {active}
Enzyme or catalyst: CDC2/cyclin B {active}
Activated by: the process M phase of mitotic cell cycle
Where:
  PKAc/RII-alpha/TII-beta {active} = complex of PKA regulatory type II alpha (PRKAR2A), PKA regulatory type II beta (PRKAR2B), PKA catalytic gamma (PRKACG), PKA non-catalytic gamma (PRKAG1), PKA catalytic beta (PRKACB)
Next: step 5

Reaction 5: Complex assembly
Equation: PKAc/RII-alpha/TII-beta {active} + Histone H3 [nucleus] + Condensin {active} + Akap95 (AKAP8) [nucleus] → PKA catalytic beta/PKA catalytic gamma/PKA regulatory type II alpha/PKA regulatory type II beta/PKA non-catalytic gamma/Eg7/Histone H3 (+)/Akap95
Activated by: the process M phase of mitotic cell cycle
Next: step 1, mitotic chromosome condensation

Reaction 6: Transport
Equation: p68 (DDX5) [cytoplasm] → p68 (DDX5) [nucleus]
Activated by: the process G1 phase of mitotic cell cycle
Next: step 7

Reaction 7: Transport
Equation: p68 (DDX5) [nucleus] → p68 (DDX5) [cytoplasm]
Activated by: the process M phase of mitotic cell cycle
Next: step 6

Participating genes (14): AKAP8, CCNB1, CDK1, DDX5, H3-3A, H3-3B, NCAPD2, NPY4R, PPP2R5D, PRKACB, PRKACG, PRKAG1, PRKAR2A, PRKAR2B